Receptor: Gpc4
Organism: Rattus norvegicus

Ligands in cell-cell communication lists:
- Bpi (Bactericidal permeability-increasing protein): listed by ConnectomeDB2025; inferred from the human pair; PMID 18055828
- Col18a1: listed by ConnectomeDB2025; inferred from the human pair; PMID 11336704
- Fgf2 (Fibroblast growth factor 2): listed by ConnectomeDB2025; PMID 11066092
- Lrrtm4 (Leucine-rich repeat transmembrane neuronal protein 4): listed by ConnectomeDB2025; inferred from the human pair; PMID 23911103